Equation: L-aspartate + NH4(+) + ATP = L-asparagine + AMP + diphosphate + H(+)
Left side:
- L-aspartate [L-aspartate(1−)]: CHEBI:29991; formula C4H6NO4, charge -1; SMILES [NH3+][C@@H](CC(=O)[O-])C(=O)[O-]
- NH4(+) [ammonium]: CHEBI:28938; formula H4N, charge 1; SMILES [NH4+]
- ATP [ATP(4−)]: CHEBI:30616; formula C10H12N5O13P3, charge -4; SMILES Nc1ncnc2c1ncn2[C@@H]1O[C@H](COP(=O)([O-])OP(=O)([O-])OP(=O)([O-])[O-])[C@@H](O)[C@H]1O
Right side:
- L-asparagine [L-asparagine zwitterion]: CHEBI:58048; formula C4H8N2O3, charge 0; SMILES NC(=O)C[C@H]([NH3+])C(=O)[O-]
- AMP [adenosine 5'-monophosphate(2−)]: CHEBI:456215; formula C10H12N5O7P, charge -2; SMILES Nc1ncnc2c1ncn2[C@@H]1O[C@H](COP(=O)([O-])[O-])[C@@H](O)[C@H]1O
- diphosphate [diphosphate(3−)]: CHEBI:33019; formula HO7P2, charge -3; SMILES O=P([O-])([O-])OP(=O)([O-])O
- H(+) [hydron]: CHEBI:15378; formula H, charge 1; SMILES [H+]
Reaction SMILES (left to right): [NH3+][C@@H](CC(=O)[O-])C(=O)[O-].[H][N+]([H])([H])[H].NC1=NC=NC2=C1N=CN2[C@@H]1O[C@H](COP(=O)([O-])OP(=O)([O-])OP(=O)([O-])[O-])[C@@H](O)[C@H]1O>>NC(=O)C[C@H]([NH3+])C(=O)[O-].NC1=NC=NC2=C1N=CN2[C@@H]1O[C@H](COP(=O)([O-])[O-])[C@@H](O)[C@H]1O.O=P([O-])([O-])OP(=O)([O-])O.[H+]
Status: approved, chemically balanced.

Enzymes curated in Swiss-Prot (160 proteins, 160 organisms):
- Escherichia coli (strain K12): asnA (P00963; physiological direction left-to-right; experimental; PMID:1369484)
- Homo sapiens (Human): ASNS (P08243; physiological direction left-to-right; experimental; PMID:2564390, PMID:2573597, PMID:31552298, PMID:39627226)
- Actinobacillus pleuropneumoniae serotype 3 (strain JL03): asnA (B0BT12; by sequence model)
- Actinobacillus pleuropneumoniae serotype 5b (strain L20): asnA (A3N3D3; by sequence model)
- Actinobacillus pleuropneumoniae serotype 7 (strain AP76): asnA (B3GZ90; by sequence model)
- Actinobacillus succinogenes (strain ATCC 55618 / DSM 22257 / CCUG 43843 / 130Z): asnA (A6VLN1; by sequence model)
- Aeromonas salmonicida (strain A449): asnA (A4SHR6; by sequence model)
- Bacillus anthracis: asnA (Q81S64; by sequence model)
- Bacillus anthracis (strain A0248): asnA (C3P6N8; by sequence model)
- Bacillus anthracis (strain CDC 684 / NRRL 3495): asnA (C3L6U1; by sequence model)
- Bacillus cereus (strain 03BB102): asnA (C1EPH2; by sequence model)
- Bacillus cereus (strain AH187): asnA (B7HMI7; by sequence model)
- Bacillus cereus (strain AH820): asnA (B7JIX2; by sequence model)
- Bacillus cereus (strain ATCC 10987 / NRS 248): asnA (P61397; by sequence model)
- Bacillus cereus (strain ATCC 14579 / DSM 31 / CCUG 7414 / JCM 2152 / NBRC 15305 / NCIMB 9373 / NCTC 2599 / NRRL B-3711): asnA (Q81F55; by sequence model)
- Bacillus cereus (strain B4264): asnA (B7HIG1; by sequence model)
- Bacillus cereus (strain G9842): asnA (B7IRB0; by sequence model)
- Bacillus cereus (strain Q1): asnA (B9IX36; by sequence model)
- Bacillus cereus (strain ZK / E33L): asnA (Q63D03; by sequence model)
- Bacillus cytotoxicus (strain DSM 22905 / CIP 110041 / 391-98 / NVH 391-98): asnA (A7GNN8; by sequence model)
- Bacillus mycoides (strain KBAB4) (Bacillus weihenstephanensis): asnA (A9VPK1; by sequence model)
- Bacillus thuringiensis (strain Al Hakam): asnA (A0RCH7; by sequence model)
- Bacillus thuringiensis subsp. konkukian (strain 97-27): asnA (Q6HKD8; by sequence model)
- Bacteroides fragilis (strain ATCC 25285 / DSM 2151 / CCUG 4856 / JCM 11019 / LMG 10263 / NCTC 9343 / Onslow / VPI 2553 / EN-2): asnA (Q5L9E0; by sequence model)
- Bacteroides fragilis (strain YCH46): asnA (Q64PM4; by sequence model)
- Bacteroides thetaiotaomicron (strain ATCC 29148 / DSM 2079 / JCM 5827 / CCUG 10774 / NCTC 10582 / VPI-5482 / E50): asnA (Q8A5V7; by sequence model)
- Bos taurus (Bovine): ASNS (Q1LZA3; physiological direction left-to-right; by similarity)
- Clostridium perfringens (strain 13 / Type A): asnA (Q8XIY5; by sequence model)
- Clostridium perfringens (strain ATCC 13124 / DSM 756 / JCM 1290 / NCIMB 6125 / NCTC 8237 / Type A): asnA (Q0TNY3; by sequence model)
- Clostridium perfringens (strain SM101 / Type A): asnA (Q0SRK2; by sequence model)
- Clostridium tetani (strain Massachusetts / E88): asnA (Q897F7; by sequence model)
- Cricetulus griseus (Chinese hamster) (Cricetulus barabensis griseus): ASNS (P19891; physiological direction left-to-right; by similarity)
- Cronobacter sakazakii (strain ATCC BAA-894) (Enterobacter sakazakii): asnA (A7MMW6; by sequence model)
- Edwardsiella ictaluri (strain 93-146): asnA (C5BDG9; by sequence model)
- Enterobacter sp. (strain 638): asnA (A4WGE3; by sequence model)
- Escherichia coli (strain 55989 / EAEC): asnA (B7L891; by sequence model)
- Escherichia coli (strain ATCC 8739 / DSM 1576 / NBRC 3972 / NCIMB 8545 / WDCM 00012 / Crooks): asnA (B1IWZ4; by sequence model)
- Escherichia coli (strain K12 / DH10B): asnA (B1X9X2; by sequence model)
- Escherichia coli (strain K12 / MC4100 / BW2952): asnA (C4ZZ22; by sequence model)
- Escherichia coli (strain SE11): asnA (B6I3Y1; by sequence model)
- Escherichia coli (strain SMS-3-5 / SECEC): asnA (B1LL71; by sequence model)
- Escherichia coli (strain UTI89 / UPEC): asnA (Q1R4I8; by sequence model)
- Escherichia coli O127:H6 (strain E2348/69 / EPEC): asnA (B7UMK9; by sequence model)
- Escherichia coli O139:H28 (strain E24377A / ETEC): asnA (A7ZTV5; by sequence model)
- Escherichia coli O157:H7: asnA (P63624; by sequence model)
- Escherichia coli O157:H7 (strain EC4115 / EHEC): asnA (B5YY02; by sequence model)
- Escherichia coli O17:K52:H18 (strain UMN026 / ExPEC): asnA (B7NF60; by sequence model)
- Escherichia coli O1:K1 / APEC: asnA (A1AHS4; by sequence model)
- Escherichia coli O45:K1 (strain S88 / ExPEC): asnA (B7MGG4; by sequence model)
- Escherichia coli O6:H1 (strain CFT073 / ATCC 700928 / UPEC): asnA (P63623; by sequence model)
- Escherichia coli O6:K15:H31 (strain 536 / UPEC): asnA (Q0TAW5; by sequence model)
- Escherichia coli O7:K1 (strain IAI39 / ExPEC): asnA (B7NR46; by sequence model)
- Escherichia coli O8 (strain IAI1): asnA (B7M5A0; by sequence model)
- Escherichia coli O81 (strain ED1a): asnA (B7N247; by sequence model)
- Escherichia coli O9:H4 (strain HS): asnA (A8A6K7; by sequence model)
- Escherichia fergusonii (strain ATCC 35469 / DSM 13698 / CCUG 18766 / IAM 14443 / JCM 21226 / LMG 7866 / NBRC 102419 / NCTC 12128 / CDC 0568-73): asnA (B7LK89; by sequence model)
- Fusobacterium nucleatum subsp. nucleatum (strain ATCC 25586 / DSM 15643 / BCRC 10681 / CIP 101130 / JCM 8532 / KCTC 2640 / LMG 13131 / VPI 4355): asnA (P58824; by sequence model)
- Gallus gallus (Chicken): ASNS (Q5ZJU3; physiological direction left-to-right; by similarity)
- Glaesserella parasuis serovar 5 (strain SH0165) (Haemophilus parasuis): asnA (B8F7Y7; by sequence model)
- Haemophilus ducreyi (strain 35000HP / ATCC 700724): asnA (Q7VKJ0; by sequence model)
- Haemophilus influenzae (strain 86-028NP): asnA (Q4QMY5; by sequence model)
- Haemophilus influenzae (strain ATCC 51907 / DSM 11121 / KW20 / Rd): asnA (P44338; by sequence model)
- Haemophilus influenzae (strain PittEE): asnA (A5U9S9; by sequence model)
- Haemophilus influenzae (strain PittGG): asnA (A5UH70; by sequence model)
- Histophilus somni (strain 2336) (Haemophilus somnus): asnA (B0US32; by sequence model)
- Klebsiella pneumoniae subsp. pneumoniae (strain ATCC 700721 / MGH 78578): asnA (A6TG48; by sequence model)
- Klebsiella variicola (strain 342) (Klebsiella pneumoniae): asnA (B5XZL2; by sequence model)
- Lactiplantibacillus plantarum (strain ATCC BAA-793 / NCIMB 8826 / WCFS1) (Lactobacillus plantarum): asnA (Q88Y39; by sequence model)
- Lactobacillus acidophilus (strain ATCC 700396 / NCK56 / N2 / NCFM): asnA (Q5FHY0; by sequence model)
- Lactobacillus delbrueckii subsp. bulgaricus (strain ATCC 11842 / DSM 20081 / BCRC 10696 / JCM 1002 / NBRC 13953 / NCIMB 11778 / NCTC 12712 / WDCM 00102 / Lb 14): asnA (P54264; by sequence model)
- Lactobacillus delbrueckii subsp. bulgaricus (strain ATCC BAA-365 / Lb-18): asnA (Q04A69; by sequence model)
- Lactobacillus helveticus (strain DPC 4571): asnA (A8YTK7; by sequence model)
- Lactobacillus johnsonii (strain CNCM I-12250 / La1 / NCC 533): asnA (P61190; by sequence model)
- Levilactobacillus brevis (strain ATCC 367 / BCRC 12310 / CIP 105137 / JCM 1170 / LMG 11437 / NCIMB 947 / NCTC 947) (Lactobacillus brevis): asnA (Q03PZ8; by sequence model)
- Ligilactobacillus salivarius (strain UCC118) (Lactobacillus salivarius): asnA (Q1WTD6; by sequence model)
- Limosilactobacillus fermentum (strain NBRC 3956 / LMG 18251) (Lactobacillus fermentum): asnA (B2GE56; by sequence model)
- Limosilactobacillus reuteri (strain DSM 20016) (Lactobacillus reuteri): asnA (A5VMP8; by sequence model)
- Malacoplasma penetrans (strain HF-2) (Mycoplasma penetrans): asnA (Q8EWQ5; by sequence model)
- Mannheimia succiniciproducens (strain KCTC 0769BP / MBEL55E): asnA (Q65WL7; by sequence model)
- Mesocricetus auratus (Golden hamster): ASNS (P17714; physiological direction left-to-right; by similarity)
- Mus musculus (Mouse): Asns (Q61024; physiological direction left-to-right; by similarity)
- Mycoplasmoides gallisepticum (strain R(low / passage 15 / clone 2)) (Mycoplasma gallisepticum): asnA (Q7NAM0; by sequence model)
- Parabacteroides distasonis (strain ATCC 8503 / DSM 20701 / CIP 104284 / JCM 5825 / NCTC 11152): asnA (A6LI95; by sequence model)
- Pasteurella multocida (strain Pm70): asnA (Q9CKN6; by sequence model)
- Pectobacterium atrosepticum (strain SCRI 1043 / ATCC BAA-672) (Erwinia carotovora subsp. atroseptica): asnA (Q6DB95; by sequence model)
- Pectobacterium carotovorum subsp. carotovorum (strain PC1): asnA (C6DJG0; by sequence model)
- Pediococcus pentosaceus (strain ATCC 25745 / CCUG 21536 / LMG 10740 / 183-1w): asnA (Q03E72; by sequence model)
- Photorhabdus laumondii subsp. laumondii (strain DSM 15139 / CIP 105565 / TT01) (Photorhabdus luminescens subsp. laumondii): asnA (Q7NA83; by sequence model)
- Pongo abelii (Sumatran orangutan) (Pongo pygmaeus abelii): ASNS (Q5R6W9; physiological direction left-to-right; by similarity)
- Proteus mirabilis (strain HI4320): asnA (B4F0D5; by sequence model)
- Rattus norvegicus (Rat): Asns (P49088; physiological direction left-to-right; by similarity)
- Ruminiclostridium cellulolyticum (strain ATCC 35319 / DSM 5812 / JCM 6584 / H10) (Clostridium cellulolyticum): asnA (B8I6R1; by sequence model)
- Salmonella agona (strain SL483): asnA (B5EZ10; by sequence model)
- Salmonella choleraesuis (strain SC-B67): asnA (Q57HW6; by sequence model)
- Salmonella dublin (strain CT_02021853): asnA (B5FN47; by sequence model)
- Salmonella enteritidis PT4 (strain P125109): asnA (B5QVE4; by sequence model)
- Salmonella heidelberg (strain SL476): asnA (B4TAY6; by sequence model)
- Salmonella newport (strain SL254): asnA (B4SYE5; by sequence model)
- Salmonella paratyphi A (strain AKU_12601): asnA (B5BIP8; by sequence model)
- Salmonella paratyphi A (strain ATCC 9150 / SARB42): asnA (Q5PJY0; by sequence model)
- Salmonella paratyphi B (strain ATCC BAA-1250 / SPB7): asnA (A9MXC1; by sequence model)
- Salmonella paratyphi C (strain RKS4594): asnA (C0Q2P4; by sequence model)
- Salmonella schwarzengrund (strain CVM19633): asnA (B4TN45; by sequence model)
- Salmonella typhi: asnA (Q8Z2Q9; by sequence model)
- Salmonella typhimurium (strain LT2 / SGSC1412 / ATCC 700720): asnA (Q8ZKW4; by sequence model)
- Serratia proteamaculans (strain 568): asnA (A8GLK7; by sequence model)
- Shigella boydii serotype 18 (strain CDC 3083-94 / BS512): asnA (B2TUN1; by sequence model)
- Shigella boydii serotype 4 (strain Sb227): asnA (Q31UP3; by sequence model)
- Shigella dysenteriae serotype 1 (strain Sd197): asnA (Q329T3; by sequence model)
- Shigella flexneri: asnA (Q83PJ4; by sequence model)
- Shigella flexneri serotype 5b (strain 8401): asnA (Q0SYT2; by sequence model)
- Shigella sonnei (strain Ss046): asnA (Q3YVP8; by sequence model)
- Streptococcus agalactiae serotype III (strain NEM316): asnA (Q8E6R5; by sequence model)
- Streptococcus agalactiae serotype Ia (strain ATCC 27591 / A909 / CDC SS700): asnA (Q3K2R9; by sequence model)
- Streptococcus agalactiae serotype V (strain ATCC BAA-611 / 2603 V/R): asnA (Q8E1B0; by sequence model)
- Streptococcus equi subsp. equi (strain 4047): asnA (C0MBY9; by sequence model)
- Streptococcus equi subsp. zooepidemicus (strain H70): asnA (C0MD73; by sequence model)
- Streptococcus equi subsp. zooepidemicus (strain MGCS10565): asnA (B4U1S6; by sequence model)
- Streptococcus pneumoniae (strain 70585): asnA (C1CA16; by sequence model)
- Streptococcus pneumoniae (strain ATCC 700669 / Spain 23F-1): asnA (B8ZNX6; by sequence model)
- Streptococcus pneumoniae (strain ATCC BAA-255 / R6): asnA (Q8CWN8; by sequence model)
- Streptococcus pneumoniae (strain CGSP14): asnA (B2IM49; by sequence model)
- Streptococcus pneumoniae (strain Hungary19A-6): asnA (B1I8S4; by sequence model)
- Streptococcus pneumoniae (strain JJA): asnA (C1CGQ3; by sequence model)
- Streptococcus pneumoniae (strain P1031): asnA (C1CMR7; by sequence model)
- Streptococcus pneumoniae (strain Taiwan19F-14): asnA (C1CTM5; by sequence model)
- Streptococcus pneumoniae serotype 19F (strain G54): asnA (B5E2G2; by sequence model)
- Streptococcus pneumoniae serotype 2 (strain D39 / NCTC 7466): asnA (Q04IJ8; by sequence model)
- Streptococcus pneumoniae serotype 4 (strain ATCC BAA-334 / TIGR4): asnA (Q97NQ0; by sequence model)
- Streptococcus pyogenes serotype M1: asnA (Q99YU0; by sequence model)
- Streptococcus pyogenes serotype M12 (strain MGAS2096): asnA (Q1JAR8; by sequence model)
- Streptococcus pyogenes serotype M12 (strain MGAS9429): asnA (Q1JKW9; by sequence model)
- Streptococcus pyogenes serotype M18 (strain MGAS8232): asnA (P63626; by sequence model)
- Streptococcus pyogenes serotype M2 (strain MGAS10270): asnA (Q1JFZ5; by sequence model)
- Streptococcus pyogenes serotype M28 (strain MGAS6180): asnA (Q48SJ3; by sequence model)
- Streptococcus pyogenes serotype M3 (strain ATCC BAA-595 / MGAS315): asnA (P0CZ84; by sequence model)
- Streptococcus pyogenes serotype M3 (strain SSI-1): asnA (P0CZ85; by sequence model)
- Streptococcus pyogenes serotype M4 (strain MGAS10750): asnA (Q1J5R0; by sequence model)
- Streptococcus pyogenes serotype M49 (strain NZ131): asnA (B5XMB7; by sequence model)
- Streptococcus pyogenes serotype M5 (strain Manfredo): asnA (A2RDJ5; by sequence model)
- Streptococcus pyogenes serotype M6 (strain ATCC BAA-946 / MGAS10394): asnA (Q5XAY8; by sequence model)
- Streptococcus thermophilus (strain ATCC BAA-250 / LMG 18311): asnA (Q5M5S6; by sequence model)
- Streptococcus thermophilus (strain ATCC BAA-491 / LMD-9): asnA (Q03M60; by sequence model)
- Streptococcus thermophilus (strain CNRZ 1066): asnA (Q5M189; by sequence model)
- Streptococcus uberis (strain ATCC BAA-854 / 0140J): asnA (B9DUY5; by sequence model)
- Treponema pallidum (strain DSM 117211 / Nichols): asnA (O83567; by sequence model)
- Treponema pallidum subsp. pallidum (strain SS14): asnA (B2S3E8; by sequence model)
- Ureaplasma parvum serovar 3 (strain ATCC 27815 / 27 / NCTC 11736): asnA (B1AJ02; by sequence model)
- Ureaplasma parvum serovar 3 (strain ATCC 700970): asnA (Q9PQC8; by sequence model)
- Ureaplasma urealyticum serovar 10 (strain ATCC 33699 / Western): asnA (B5ZBH5; by sequence model)
- Yersinia enterocolitica serotype O:8 / biotype 1B (strain NCTC 13174 / 8081): asnA (A1JHR0; by sequence model)
- Yersinia pestis: asnA (Q8ZJT3; by sequence model)
- Yersinia pestis (strain Pestoides F): asnA (A4TSI1; by sequence model)
- Yersinia pestis bv. Antiqua (strain Angola): asnA (A9QYG3; by sequence model)
- Yersinia pestis bv. Antiqua (strain Antiqua): asnA (Q1CC50; by sequence model)
- Yersinia pestis bv. Antiqua (strain Nepal516): asnA (Q1CNU4; by sequence model)
- Yersinia pseudotuberculosis serotype I (strain IP32953): asnA (Q66GH8; by sequence model)
- Yersinia pseudotuberculosis serotype IB (strain PB1/+): asnA (B2K7I9; by sequence model)
- Yersinia pseudotuberculosis serotype O:1b (strain IP 31758): asnA (A7FCM9; by sequence model)
- Yersinia pseudotuberculosis serotype O:3 (strain YPIII): asnA (B1JR29; by sequence model)

Literature: PMID:10852734, PMID:11395405, PMID:12706338, PMID:10587437, PMID:9559053, PMID:7907328, PMID:4295091

Enzyme classification: EC 6.3.1.1, aspartate--ammonia ligase
Gene Ontology function: GO:0004071 aspartate-ammonia ligase activity
Cross-references: EcoCyc ASNSYNA-RXN; MetaCyc ASNSYNA-RXN; M-CSA M0075; KEGG R00483
Comment: RHEA:11372 part of RHEA:12228
Rhea entry RHEA:11372.
